Pathway figure: Impaired eIF2B activity in ligodendrocytes contributes to VWMD pathogenesis
Paper: Impaired eIF2B activity in ligodendrocytes contributes to VWMD pathogenesis. Wensheng Lin. Neural Regen Res. 2015 Feb;10(2):195-197. PMC4392660, F1

Caption: Potential mechanism by which impaired eIF2B activity in oligodendrocytes leads to vanishing white matter disease (VWMD).ER stress, induced by febrile infection or minor head trauma, activates the PERK-eIF2α pathway, resulting in attenuation of eIF2B activity in oligodendrocytes. eIF2B mutations also reduce eIF2B activity in oligodendrocytes. The synergistic inhibitory effects of eIF2B mutations and PERK activation on protein biosynthesis cause oligodendrocyte dysfunction, resulting in VWMD pathology. ER: Endoplasmic reticulum; p-PERK: phosphoylated-pancreatic endoplasmic reticulum rinose; p-eIF2α: phosphorylated elF2α.
